Type: synthetic organic

Targets:
1. β1-adrenoceptor [ADRB1] (agonist; pEC50 7.2-8.5; human; PMID 20590599, 15716385)
2. β1-adrenoceptor [ADRB1] (agonist; pKi 6.0; human; PMID 20590599)
3. β2-adrenoceptor [ADRB2] (agonist, selective; pEC50 9.5; human; PMID 20590599)
4. β2-adrenoceptor [ADRB2] (agonist; pKi 8.0; human; PMID 20590599)
5. β3-adrenoceptor [Adrb3] (agonist; pEC50 7.6; mouse; PMID 16601951)
6. β3-adrenoceptor [ADRB3] (agonist; pKi 6.3-7.1; human; PMID 21152092, 16601951)
7. β3-adrenoceptor [ADRB3] (agonist; pEC50 8.2-8.6; human; PMID 18684840, 16601951)
8. β3-adrenoceptor [Adrb3] (agonist; pKi 5.5; mouse; PMID 16601951)

Ligand: zinterol